alpha-mannosidase
KEGG ortholog K01191
Symbol: MAN2C1
EC: 3.2.1.24

Pathways
* Other glycan degradation (map00511)

Diseases
* Congenital disorder of deglycosylation (H02767)

Functional classification
* KEGG Orthology (KO) > Brite Hierarchies > Protein families: genetic information processing > Membrane trafficking
* Enzymes > 3. Hydrolases > 3.2  Glycosylases > 3.2.1  Glycosidases, i.e. enzymes that hydrolyse O- and S-glycosyl compounds > 3.2.1.24  alpha-mannosidase
* Membrane trafficking > Autophagy > Cytoplasm to vacuolar targeting (CVT) pathway > Selective cargos

Genes in model organisms
* Homo sapiens (human): MAN2C1
* Mus musculus (house mouse): Man2c1
* Drosophila melanogaster (fruit fly): alpha-Man-IIb
* Saccharomyces cerevisiae (budding yeast): AMS1
* Arabidopsis thaliana (thale cress): AT3G26720, AT5G13980, AT5G66150
* Rattus norvegicus (rat): Man2c1
* Danio rerio (zebrafish): man2c1
* Schizosaccharomyces pombe (fission yeast): ams1
* Oryza sativa japonica (Japanese rice): 4348080, 4350617
* Synechocystis sp. PCC 6803: ams1

Cross-references
* COG: COG0383
* GO: 0004559
* CAZy: GH38

References
* Costanzi E et al. Cloning and expression of mouse cytosolic alpha-mannosidase (Man2c1). Biochim Biophys Acta 1760:1580-6 (2006) doi:10.1016/j.bbagen.2006.06.011
